González-Domenech2012_MetabolicNetwork_iCG230 (BioModels MODEL1110130001): Glutamate metabolism
Organism: Blattabacterium cuenoti
2 reactions and 2 genes.

1. L-alanine transaminase, EC 2.6.1.2
   2-Oxoglutarate + L-Alanine_C3H7NO2 ⇌ L-Glutamate_C5H8NO4 + Pyruvate_C3H3O3  (cytosol)
   Genes: BPLAN_185
   Evidence: PMID 19880743

2. glutamate dehydrogenase (NADP), EC 1.4.1.4
   L-Glutamate_C5H8NO4 + H2O_H2O + Nicotinamide adenine dinucleotide phosphate_C21H25N7O17P3 ⇌ 2-Oxoglutarate + H+_H + Nicotinamide adenine dinucleotide phosphate - reduced_C21H26N7O17P3 + Ammonium_H4N  (cytosol)
   Genes: BPLAN_514
   Evidence: PMID 19880743